OR8G1 (olfactory receptor, family 8, subfamily G, member 1)
Signalling relations curated in SPIKE. Organism: Homo sapiens.

- Member of: Olfactory receptors-F8 (family)